Late-onset retinal degeneration
KEGG disease H01130
Category: Nervous system disease

Late-onset retinal degeneration (LORD) is a rare autosomal dominant ocular disease characterized by onset in the fifth to sixth decade with night blindness and punctate yellow-white deposits between the retinal pigment epithelium (RPE) and Bruch's membrane, progressing to severe central and peripheral degeneration, with choroidal neovascularization and chorioretinal atrophy. LORD is caused by a mutation in the CTRP5 (C1QTNF5) gene, which encodes a short-chain collagen, changing a highly conserved serine to arginine (Ser163Arg). The mutation results in abnormal high molecular weight aggregate formation which may alter its higher-order structure and interactions.

Genes
* C1QTNF5 (C1q and TNF related 5)

Classification
* Human diseases in ICD-11 classification > 09 Diseases of the visual system > Disorders of the eyeball posterior segment > Disorders of the retina > 9B70  Inherited retinal dystrophies

Cross-references
* ICD-11: 9B70
* MeSH: C565309
* OMIM: 605670

References
* Vincent A et al. The characterization of retinal phenotype in a family with C1QTNF5-related late-onset retinal degeneration. Retina 32:1643-51 (2012) doi:10.1097/IAE.0b013e318240a574
* Hayward C et al. Mutation in a short-chain collagen gene, CTRP5, results in extracellular deposit formation in late-onset retinal degeneration: a genetic model for age-related macular degeneration. Hum Mol Genet 12:2657-67 (2003) doi:10.1093/hmg/ddg289
* Milam AH et al. Dominant late-onset retinal degeneration with regional variation of sub-retinal pigment epithelium deposits, retinal function, and photoreceptor degeneration. Ophthalmology 107:2256-66 (2000) doi:10.1016/S0161-6420(00)00419-X
